MNXR148549: S-(2-Hydroxyacyl)glutathione hydrolase

Reaction: glutathione (MNXM490899) + 2-Hydroxy carboxylate (MNXM728358) = an S-(2-hydroxyacyl)glutathione (MNXM97270) + H2O (WATER)
Not balanced or not checked.
Compounds:
- glutathione (MNXM490899; chebi:57925), C10H16N3O6S, charge -1, SMILES [NH3+][C@@H](CCC(=O)N[C@@H](CS)C(=O)NCC(=O)[O-])C(=O)[O-]
- 2-Hydroxy carboxylate (MNXM728358; seedM:cpd12221), C2H2O3*, charge -1, SMILES [*]C(O)C(=O)[O-]
- an S-(2-hydroxyacyl)glutathione (MNXM97270; chebi:71261), C12H17N3O8S*, charge -1, SMILES [*]C(O)C(=O)SC[C@H](NC(=O)CC[C@H]([NH3+])C(=O)[O-])C(=O)NCC(=O)[O-]
- H2O (WATER; mnx:WATER), H2O, charge 0, SMILES [H]O[H]
EC numbers: 3.1.2.6 (hydroxyacylglutathione hydrolase)

The same reaction in each source database:
- ModelSEED rxn06584 (S-(2-Hydroxyacyl)glutathione hydrolase; R04090): H2O + S-(2-Hydroxyacyl)glutathione = GSH + H+ + 2-Hydroxy carboxylate
